RAG1: pathway-derived functional interactions
Reactome functional interaction network. Organism: Homo sapiens.

RAG1 is acted on by [activation] BRWD1, H3C1, H3C15.
RAG1 is functionally linked, without direction, to [same complex] RAG2.